MIR1224 (Homo sapiens): relations recorded in Comparative Toxicogenomics Database

MIR1224 is affected by Silver [PMID 24974767]; asbestos [PMID 21563230]; baicalein [PMID 33838155]; decabromodiphenyl ether [PMID 34166751]; ochratoxin A [PMID 30428381].